Organism: Homo sapiens
Source: PhosphoSitePlus regulatory sites

Modified sites with a known effect (3):
- S83 phosphorylation: PVKKIQAsTMAFKQM | domain CH | function: molecular association, regulation | process: carcinogenesis, induced; cell motility, induced; cytoskeletal reorganization | protein binding: ACTB (disrupted) | PMID 21577206
- S145 phosphorylation: ARDDGLFsGDPNWFP | function: protein stabilization | process: carcinogenesis, induced; cell growth, induced | note: essential for Kras- regulated cell proliferation | PMID 30041673
- S163 phosphorylation: KENPRNFsDNQLQEG | function: molecular association, regulation | process: carcinogenesis, induced; cell motility, induced; cytoskeletal reorganization | protein binding: ACTB (disrupted) | PMID 21577206

Protein: TAGLN2 (transgelin 2)
Protein type: Cytoskeletal; Motility/polarity/chemotaxis
UniProt: P37802
